PIM1 (Homo sapiens): relations recorded in Comparative Toxicogenomics Database
Gene-to-gene relations here were derived automatically, often by joining two papers through a shared chemical. They need not mean that one gene acts on the other.

PIM1 has its expression controlled by NOG [PMID 27188386]; PPARG [PMID 16197558].
PIM1 is affected by 1,1,1-Trichloro-2-(o-chlorophenyl)-2-(p-chlorophenyl)ethane [PMID 19371625]; 17alpha-ethynylestradiol [PMID 20170705]; 17beta-estradiol [PMID 16298037, 20660070, 21826169, 23019147]; 2,2',4,4'-Tetrabromodiphenyl ether [PMID 19095052]; 2,3,7,8-tetrachlorodibenzodioxine [PMID 20106945, 21632981, 26238291, 33387578]; 4,4'-sulfonyldiphenol [PMID 34831106]; 5-aza-2'-deoxycytidine [PMID 20678512]; Arsenic Trioxide [PMID 20458559]; CGP 52608 [PMID 28238834]; Copper [PMID 25167922, 30911355]; FREE Fe [PMID 20368581]; Glucose [PMID 27049278]; Glyphosate [PMID 25636363, 31295307]; Iron [PMID 20368581]; LY294002 [PMID 27049278]; Lactic Acid [PMID 30851411]; N(alpha)-methyl-L-tryptophan [PMID 31054353]; N-methyl-4-phenylpyridinium [PMID 25234470]; N-nitrosodimethylamine [PMID 17547211]; Resveratrol [PMID 27049278]; Silver [PMID 26014281]; Vitamin E [PMID 19244175]; ageladine A [PMID 21413800]; all-trans-retinoic acid [PMID 15498508, 15894607, 16140955, 33167477]; amidotrizoic acid [PMID 25603236].
PIM1 is affected by atrazine [PMID 22378314]; azathioprine [PMID 22623647]; belinostat [PMID 26272509]; benzo[a]pyrene [PMID 16269432, 20106945, 20504355, 22228805, 26238291, 32234424 and 1 more]; benzoates [PMID 29472718]; birabresib [PMID 30647404]; bisphenol A [PMID 20170705, 20678512, 21826169, 25181051, 30816183, 30903817 and 3 more]; bisphenol F [PMID 34831106]; chelator [PMID 30911355]; chlorpromazine [PMID 15924885]; chromium atom [PMID 17547211]; ciglitazone [PMID 16197558]; cisplatin [PMID 27392435, 27594783]; cocaine [PMID 18000554]; copper(II) sulfate [PMID 19549813]; cyclosporin A [PMID 21632981, 25562108]; dibenz[a,h]anthracene [PMID 16269432]; diethylstilbestrol [PMID 19371625]; dioxygen [PMID 23036488]; diuron [PMID 35967413]; dorsomorphin [PMID 27188386]; doxorubicin [PMID 29803840]; entinostat [PMID 26272509, 27188386]; fulvestrant [PMID 16298037]; genistein [PMID 19371625, 23019147].
PIM1 is affected by hydrogen peroxide [PMID 20044591, 27049278]; hydroquinone [PMID 31256213]; iomeprol [PMID 21036957]; iron dichloride [PMID 35984750]; ketoconazole [PMID 36621641]; leflunomide [PMID 28988120]; methotrexate [PMID 24449571]; methylarsonous acid [PMID 20886546]; methylmercury chloride [PMID 23179753, 23458150, 26272509, 27188386, 28001369]; mifepristone [PMID 22414680]; nickel atom [PMID 25583101]; nickel sulfate [PMID 18651567, 22714537]; niclosamide [PMID 36318118]; organoselenium compound [PMID 25167922]; palbociclib [PMID 27099147]; panobinostat [PMID 26272509, 27188386]; paracetamol [PMID 21420995, 22230336, 33387578]; phenobarbital [PMID 19159669]; phenol [PMID 17547211]; potassium dichromate [PMID 17547211]; progesterone [PMID 20660070]; protein kinase inhibitor [PMID 28003376]; radioopaque medium [PMID 25603236]; raloxifene hydrochloride [PMID 14699072]; ruthenium molecular entity [PMID 16858717].
PIM1 is affected by sirolimus [PMID 25307878]; sodium arsenite [PMID 12016162, 36209798]; sorafenib [PMID 23036488]; sunitinib [PMID 31533062]; tamibarotene [PMID 15498508]; tamoxifen [PMID 16298037]; temozolomide [PMID 31758290]; thalidomide [PMID 16616857]; trichostatin A [PMID 20678512, 24935251, 26272509, 27188386]; urethane [PMID 28818685]; valproic acid [PMID 17292431, 17963808, 19101580, 24935251, 25979313, 29154799]; zearalenone [PMID 19371625].
PIM1 is in a complex with RORA.